EC 1.14.18.1: tyrosinase (BRENDA) (part 9 of 21)
Reaction: 2 L-dopa + O2 = 2 dopaquinone + 2 H2O

Okunji, C.; Komarnytsky, S.; Fear, G.; Poulev, A.; Ribnicky, D.M.; Awachie, P.I.; Ito, Y.; Raskin, I. Preparative isolation and identification of tyrosinase inhibitors from the seeds of Garcinia kola by high-speed counter-current chromatography (2007), J. Chromatogr. A, 1151, 45-50.
Organisms: Agaricus bisporus
Substrates and products: L-dopa + 1/2 O2 -> L-dopaquinone + H2O; L-tyrosine + O2 + AH2 -> L-dopa + H2O + A
Inhibitors (-): 2'-(3,4-dihydroxyphenyl)-3',5,5',7,7'-pentahydroxy-2-(4-hydroxyphenyl)-2,2',3,3',4a,8a-hexahydro-4H,4'H-3,8'-bichromene-4,4'-dione (most potent inhibitor); 3',5,5',7,7'-pentahydroxy-2,2'-bis(4-hydroxyphenyl)-2,2',3,3',4a,8a-hexahydro-4H,4'H-3,8'-bichromene-4,4'-dione; 5,5',7,7'-tetrahydroxy-2,2'-bis(4-hydroxyphenyl)-2,2',3,3',4a,8a-hexahydro-4H,4'H-3,8'-bichromene-4,4'-dione; 5,5',7-trihydroxy-2,2'-bis(4-hydroxyphenyl)-4,4'-dioxo-3,3',4,4',4a,8a-hexahydro-2H,2'H-3,8'-bichromen-7'-yl D-glucopyranoside (tyrosinase inhibitor isolated from extracts of the seeds of Garcinia kola); kojic acid; kolaflavonone
IC50: 0.13 mM for kojic acid; 0.582 mM for 2'-(3,4-dihydroxyphenyl)-3',5,5',7,7'-pentahydroxy-2-(4-hydroxyphenyl)-2,2',3,3',4a,8a-hexahydro-4H,4'H-3,8'-bichromene-4,4'-dione
Source tissue: commercial preparation
Names used: tyrosinase (rate-limiting enzyme in melanin synthesis)

Chang, T.S.; Tseng, M.; Ding, H.Y.; Shou-Ku Tai, S. Isolation and characterization of Streptomyces hiroshimensis strain TI-C3 with anti-tyrosinase activity (2008), J. Cosmet. Sci., 59, 33-40.
Organisms: Agaricus bisporus
Substrates and products: L-tyrosine + O2 + AH2 -> L-dopa + H2O + A
Inhibitors (-): Streptomyces hiroshimensis strain TI-C3 with anti-tyrosinase activity (bacterial strain TI-C3, isolated and verified to display 498 U/ml of anti-tyrosinase acitivity. The anti-tyrosinase activity of the strain TI-C3 is improved to 905 U/ml under cultivation, usong glucose and malt extract as the sole carbon and nitrogen sources)
Source tissue: commercial preparation
Names used: tyrosinase (copper-containing monooxygenase)

Alijanianzadeh, M.; Saboury, A.A.; Mansuri-Torshizi, H.; Haghbeen, K.; Moosavi-Movahedi, A.A. The inhibitory effect of some new synthesized xanthates on mushroom tyrosinase activities (2007), J. Enzyme Inhib. Med. Chem., 22, 239-246.
Organisms: Agaricus bisporus
Substrates and products: 4-[(4-methylphenyl)azo]-1,2-benzendiol + 1/2 O2 -> 4-[(E)-(4-methylphenyl)diazenyl]cyclohexa-3,5-diene-1,2-dione + H2O; 4-[(4-methylphenyl)azo]-phenol + O2 + AH2 -> 4-[(4-methylbenzo)azo]-1,2-benzendiol + H2O + A
Inhibitors (-): sodium iso-butylxanthate; sodium iso-pentylxanthate; sodium iso-propylxanthate
Ki: 0.0061 mM for sodium iso-pentylxanthate (inhibition of cresolase activity); 0.0072 mM for sodium iso-butylxanthate (inhibition of cresolase activity); 0.0098 mM for sodium iso-propylxanthate (inhibition of cresolase activity); 0.0129 mM for sodium iso-propylxanthate (inhibition of catecholase activity); 0.0218 mM for sodium iso-butylxanthate (inhibition of catecholase activity); 0.0422 mM for sodium iso-pentylxanthate (inhibition of catecholase activity)
Specific activity: 3400 µmol/min/mg
Source tissue: commercial preparation
pH optimum: 6.8 (assay at)
Temperature optimum: 20 °C (assay at)
Names used: catechol oxidase; monphenol mono-oxygenase; oxygen oxidoreductase; polyphenol oxidase; tryrosinase

Garcia Molina, F.; Munoz, J.L.; Varon, R.; Rodriguez Lopez, J.N.; Garcia Canovas, F.; Tudela, J. Effect of tetrahydropteridines on the monophenolase and diphenolase activities of tyrosinase (2007), J. Enzyme Inhib. Med. Chem., 22, 383-394.
Organisms: Agaricus bisporus
Inhibitors (-): it is shown, that tyrosinase is not inhibited by an excess of monophenol or by reductants such as 6BH4, 6.7 di-CH3BH4 and AH2, when the experimental measurements are made in the true steady-state
Specific activity: 3000 µmol/min/mg (mushroom tyrosinase 3000/mg)
Source tissue: commercial preparation
Names used: tryosinase

Lu, Y.H.; Lin-Tao, Y.H.; Wang, Z.T.; Wei, D.Z.; Xiang, H.B. Mechanism and inhibitory effect of galangin and its flavonoid mixture from Alpinia officinarum on mushroom tyrosinase and B16 murine melanoma cells (2007), J. Enzyme Inhib. Med. Chem., 22, 433-438.
Organisms: Agaricus bisporus
Inhibitors (-): galangin (and its flavonoid mixture from Alpinia officinarum)
Specific activity: 3900 µmol/min/mg
Source tissue: commercial preparation
Names used: tyrosinase

Zhang, C.; Lu, Y.; Tao, L.; Tao, X.; Su, X.; Wei, D. Tyrosinase inhibitory effects and inhibition mechanisms of nobiletin and hesperidin from citrus peel crude extracts (2007), J. Enzyme Inhib. Med. Chem., 22, 91-98.
Organisms: Agaricus bisporus
Substrates and products: L-dopa + 1/2 O2 -> L-dopaquinone + H2O
Inhibitors (-): arbutin (inhibitory effect on diphenolase activity of tyrosinase); crude ethanol phase (ECPE, inhibitory effect on diphenolase activity of tyrosinase); hesperidin (inhibitory effect on tyrosinase diphenolase, from citrus peel crude extracts); kojic acid (inhibitory effect on diphenolase activity of tyrosinase); macroporus adsorption resin (FGRE, inhibitory effect on diphenolase activity of tyrosinase); nobiletin (inhibitory effect on tyrosinase diphenolase, from citrus peel crude extracts); petroleum ether (PCPE, inhibitory effect on diphenolase activity of tyrosinase)
Ki: 2.82 mM for nobiletin; 9.16 mM for hesperidin
IC50: IC50-value for petroleum ether: 8.09 mg/ml, IC50-value for crude ethanol phase (ECPE): 7.53 mg/ml, IC50-value for macroporus adsorption resin (FGRE): 4.80 mg/ml; 0.0372 mM for kojic acid; 1.49 mM for nobiletin; 16.08 mM for hesperidin; 27.31 mM for arbutin
Specific activity: 3900 µmol/min/mg
Source tissue: commercial preparation
Names used: tyrosinase diphenolase

Shiino, M.; Watanabe, Y.; Umezawa, K. pH-dependent inhibition of mushroom tyrosinase by N-substituted N-nitrosohydroxylamines (2008), J. Enzyme Inhib. Med. Chem., 23, 16-20.
Organisms: Agaricus bisporus
Inhibitors (-): 1-cyclopentyl-1-hydroxy-2-oxohydrazine (inhibition of the diphenolase activity of mushroom tyrosinase over the pH range of 5.5-8.0 is studied); 1-dodecyl-1-hydroxy-2-oxohydrazine (inhibition of the diphenolase activity of mushroom tyrosinase over the pH range of 5.5-8.0 is studied); 1-hydroxy-1-naphthalen-1-yl-2-oxohydrazine (inhibition of the diphenolase activity of mushroom tyrosinase over the pH range of 5.5-8.0 is studied); 1-hydroxy-2-oxo-1-phenylhydrazine (inhibition of the diphenolase activity of mushroom tyrosinase over the pH range of 5.5-8.0 is studied); 4-[[hydroxy(nitroso)amino]methyl]benzene-1,3-diol (inhibition of the diphenolase activity of mushroom tyrosinase over the pH range of 5.5-8.0 is studied); 4-[[hydroxy(nitroso)amino]methyl]phenol (inhibition of the diphenolase activity of mushroom tyrosinase over the pH range of 5.5-8.0 is studied); benzohydroxamic acid (is known to inhibit tyrosinase by chelating with copper. Completely independent of pH); benzoic acid (is known to inhibit tyrosinase by chelating with copper. Acts in a similar manner to 1-hydroxy-2-oxo-1-phenylhydrazine); kojic acid (is known to inhibit tyrosinase by chelating with copper. Shows only slight pH-dependence of tyrosinase inhibition); tropolone (is known to inhibit tyrosinase by chelating with copper. Shows only slight pH-dependence of tyrosinase inhibition)
IC50: 1-hydroxy-2-oxo-1-phenylhydrazine displays competitive inhibition at pH 6.8 and 5.8, all the other N-substituted N-nitrosohydroxylamines show a different type of inhibition at pH 6.8. and 5.8; 0.000075 mM for 1-cyclopentyl-1-hydroxy-2-oxohydrazine (at pH 5.8); 0.00013 mM for 1-hydroxy-2-oxo-1-phenylhydrazine (at pH 5.8); 0.00026 mM for 1-dodecyl-1-hydroxy-2-oxohydrazine (at pH 5.8); 0.0006 mM for 1-cyclopentyl-1-hydroxy-2-oxohydrazine (at pH 6.8); 0.0011 mM for 4-[[hydroxy(nitroso)amino]methyl]phenol (at pH 5.8); 0.0011 mM for 1-hydroxy-2-oxo-1-phenylhydrazine (at pH 6.8); 0.0022 mM for 1-dodecyl-1-hydroxy-2-oxohydrazine (at pH 6.8); 0.0027 mM for 4-[[hydroxy(nitroso)amino]methyl]benzene-1,3-diol (at pH 5.8); 0.0062 mM for 1-hydroxy-1-naphthalen-1-yl-2-oxohydrazine (at pH 5.8); 0.0137 mM for 4-[[hydroxy(nitroso)amino]methyl]phenol (at pH 6.8); 0.0238 mM for 4-[[hydroxy(nitroso)amino]methyl]benzene-1,3-diol (at pH 6.8); 0.046 mM for 1-hydroxy-1-naphthalen-1-yl-2-oxohydrazine
Specific activity: 6800 µmol/min/mg
Source tissue: commercial preparation
pH optimum: 6.8 (relative acitvity at pH 6.8, the activity is almost the same in the range pH 5.5-8.0)
pH range: 4.5-9 (the activity of mushrom tyrosinase is studied in this pH range); 5.5-8 (inhibition of the diphenolase activity of mushroom tyrosinase over the pH range of 5.5-8.0 is studied. The observed inhibitory activity at pH 6.8. and 5.8 is approximately 10times and 100times greater than at pH 7.8)
Names used: polyphenol oxidase; tyrosinase

Guan, S.; Su, W.; Wang, N.; Li, P.; Wang, Y. Effects of radix polygoni multiflori components on tyrosinase activity and melanogenesis (2008), J. Enzyme Inhib. Med. Chem., 23, 252-255.
Organisms: Agaricus bisporus, Mus musculus
Natural substrates and products: catalyzing the rate-limiting step for melanin biosynthesis [Mus musculus, Agaricus bisporus]
Substrates and products: L-dopa + 1/2 O2 -> dopachrome + H2O [Mus musculus]; L-dopa + 1/2 O2 -> L-dopachrome + H2O [Agaricus bisporus]
Activators (+): 2,3,5,4'-tetrahydroxystilbene-2-O-beta-D-glucoside (THSG, one of six compounds isolated from Radix polygoni multiflori, a herb used effectively to prevent graying and to treat skin depigmentation diseases in traditional Chinese medicine. Shows significant melanogenesis stimulation activities and significant activation effects on B16 cell tyrosinase. THSG is a potent activator of tyrosinase) [Mus musculus]; 2,3,5,4'-tetrahydroxystilbene-2-O-beta-D-glucoside (THSG, one of six compounds isolated from Radix polygoni multiflori, a herb used effectively to prevent graying and treat skin depigmentation diseases in traditional Chinese medicine. Showed most potent effects on tyrosinase activation and melanogenesis) [Agaricus bisporus]; 8-MOP (shows significant activation effects on B16 cell tyrosinase) [Mus musculus]; Aloe-emodin (isolated from Radix polygoni multiflori, a herb used effectively to prevent graying and to treat skin depigmentation diseases in traditional Chinese medicine. Shows slightly melanogenesis stimulation activities) [Mus musculus]; Aloe-emodin (shows mild activating effects on tyrosinase. Isolated from Radix polygoni multiflori, a herb used effectively to prevent graying and treat skin depigmentation diseases in traditional Chinese medicine) [Agaricus bisporus]; chrysophanol (isolated from Radix polygoni multiflori, a herb used effectively to prevent graying and to treat skin depigmentation diseases in traditional Chinese medicine. Shows significant melanogenesis stimulation activities) [Mus musculus]; chrysophanol (shows mild activating effects on tyrosinase. Isolated from Radix polygoni multiflori, a herb used effectively to prevent graying and treat skin depigmentation diseases in traditional Chinese medicine) [Agaricus bisporus]; emodin (isolated from Radix polygoni multiflori, a herb used effectively to prevent graying and to treat skin depigmentation diseases in traditional Chinese medicine. Shows significant melanogenesis stimulation activities) [Mus musculus]; emodin (shows mild activating effects on tyrosinase. Isolated from Radix polygoni multiflori, a herb used effectively to prevent graying and treat skin depigmentation diseases in traditional Chinese medicine) [Agaricus bisporus]; physcion (isolated from Radix polygoni multiflori, a herb used effectively to prevent graying and to treat skin depigmentation diseases in traditional Chinese medicine. Shows slightly melanogenesis stimulation activities) [Mus musculus]; physcion (shows mild activating effects on tyrosinase. Isolated from Radix polygoni multiflori, a herb used effectively to prevent graying and treat skin depigmentation diseases in traditional Chinese medicine) [Agaricus bisporus]
Inhibitors (-): gallic acid (significantly inhibited tyrosinase. Isolated from Radix polygoni multiflori, a herb used effectively to prevent graying and treat skin depigmentation diseases in traditional Chinese medicine) [Agaricus bisporus]; gallic acid (significantly inhibited tyrosinase. Isolated from Radix polygoni multiflori, a herb used effectively to prevent graying and to treat skin depigmentation diseases in traditional Chinese medicine) [Mus musculus]
Specific activity: 100 U/ml mushroom tryrosinase [Agaricus bisporus]
Source tissue: B-16 cell (B16 melanoma cell) [Mus musculus]; commercial preparation [Agaricus bisporus]
Application: drug development (tyrosinase is a key enzyme involved in melanin biosynthesis and of particular interest in repigmentation research) [Mus musculus, Agaricus bisporus]
Names used: tyrosinase [Mus musculus, Agaricus bisporus]

Sakiroglu, H.; Oztuerk, A.E.; Pepe, A.E.; Erat, M. Some kinetic properties of polyphenol oxidase obtained from dill (Anethum graveolens) (2008), J. Enzyme Inhib. Med. Chem., 23, 380-385.
Organisms: Anethum graveolens
Substrates and products: catechol + 1/2 O2 -> 1,2-benzoquinone + H2O; chlorogenic acid + 1/2 O2 -> chlorogenoquinone + H2O (best substrate); dopamine + 1/2 O2 -> dopamine quinone + H2O
Inhibitors (-): ascorbic acid (noncompetitve); glutathione (noncompetitve); L-cysteine (most effective inhibitor, noncompetitve)
Ki: 0.022 mM for L-cysteine; 0.0289 mM for L-cysteine; 0.0292 mM for L-cysteine; 0.0473 mM for ascorbic acid; 0.0647 mM for ascorbic acid; 0.0692 mM for ascorbic acid; 0.0809 mM for glutathione; 0.084 mM for glutathione; 0.0897 mM for glutathione
IC50: 0.0204 mM for L-cysteine; 0.0325 mM for glutathione; 0.0426 mM for ascorbic acid
KM: 0.835 mM for chlorogenic acid (PPO of dill has a great affinity towards chlorogenic acid. calculated from the Lineweaver-Burk graphs for substrates); 1.67 mM for dopamine (calculated from the Lineweaver-Burk graphs for substrates); 2.17 mM for catechol (calculated from the Lineweaver-Burk graphs for substrates)
Specific activity: activity is measured spectrophotometrically at 420 nm, 13530.07 EU/mg of protein, gel filtration chromatography
Source tissue: leaf (kept for 2 days in the refrigerator at 4°C before PPO extraction)
pH optimum: 5.5 (with chorogenic acid as a substrate, phosphate buffer); 6.5 (with catechol as a substrate, phosphate buffer. PPO activity is highest at pH 6.5, but decreases at similar rates at each of the pH values studied); 8.5 (with dopamine as a substrate, Tris-HCl buffer)
pH range: the reaction is carried out at various temperatures and pH values with the substrates catechol, dopamine and chorogenic acid
Temperature optimum: 10 °C (substrate-dependent, with catechol as a subsrate); 10 °C (substrate-dependent, with chorogenic acid as a subsrate); 55 °C (substrate-dependent, with dopamine as a subsrate)
Temperature range: 85 °C (the reaction is carried out at various temperatures and pH values with the substrates catechol, dopamine and chorogenic acid. PPO activity is measured at different temperatures in the range from 0 to 85°C using the 3 different substrates to determine the optimum temperature of the enzyme)
Stability: The stability of the enzyme is determined by measuring activity in the various buffers (0.1 M citrate/0.2 M phosphate for pH 3.5-5.0, 0.2 M phosphate for pH 5.5-7.5) every 3 days using catechol as substrate under optimum conditions (pH, temperature and ionic strength).
Purification: partially purified from dill by (NH4)2SO4 percipititation followed by dialysis and gel filtration chromatography
Application: nutrition (the enzyme is a target for development of specific inhibitors to avoid unfavorable enzymatic browning of plant-derived foods. The inhibitors used in this study can be used safely in making herb cheese)
Names used: polyphenol oxidase (responsible for browning reaction in demaged plant tissues and fruits); PPO

Ryu, Y.B.; Ha, T.J.; Curtis-Long, M.J.; Ryu, H.W.; Gal, S.W.; Park, K.H. Inhibitory effects on mushroom tyrosinase by flavones from the stem barks of Morus lhou (S.) Koidz (2008), J. Enzyme Inhib. Med. Chem., 23, 922-930.
Organisms: Agaricus bisporus
Inhibitors (-): cyclomorusin (exhibits competitive inhibition characteristics. Flavone displaying tyrosinase inhibitory activity, isolated from the stem barks of Morus lhou. Inhibitory potency of this flavonoid toward monophenolase activity of mushroom tyrosinase is investigated); kuwanon C (exhibits competitive inhibition characteristics. Flavone displaying tyrosinase inhibitory activity, isolated from the stem barks of Morus lhou. Inhibitory potency of this flavonoid toward monophenolase activity of mushroom tyrosinase is investigated); mormin (exhibits competitive inhibition characteristics. Characterized as a new flavone possesing a 3-hydroxymethyl-2-butenyl at C-3. Flavone displaying tyrosinase inhibitory activity, isolated from the stem barks of Morus lhou. Inhibitory potency of this flavonoid toward monophenolase activity of mushroom tyrosinase is investigated); morusin (Flavone displaying tyrosinase inhibitory activity, isolated from the stem barks of Morus lhou. Inhibitory potency of this flavonoid toward monophenolase activity of mushroom tyrosinase is investigated); norartocarpetin (exhibits competitive inhibition characteristics. Flavone displaying tyrosinase inhibitory activity, isolated from the stem barks of Morus lhou. Inhibitory potency of this flavonoid toward monophenolase activity of mushroom tyrosinase is investigated. Norartocarpetin shows a time-dependent inhibition against oxidation of l-tyrosine. It also operated under the enzyme isomerization model)
IC50: 0.0012 mM for norartocarpetin (for monophenolase activity); 0.088 mM for mormin (for monophenolase activity); 0.092 mM for cyclomorusin (for monophenolase activity); 0.135 mM for kuwanon C (for monophenolase activity); 0.25 mM for morusin (for monophenolase activity)
Names used: monophenolase; tyrosinase

Momtaz, S.; Mapunya, B.M.; Houghton, P.J.; Edgerly, C.; Hussein, A.; Naidoo, S.; Lall, N. Tyrosinase inhibition by extracts and constituents of Sideroxylon inerme L. stem bark, used in South Africa for skin lightening (2008), J. Ethnopharmacol., 119, 507-512.
Organisms: Agaricus bisporus
Substrates and products: L-dopa + 1/2 O2 -> L-dopaquinone + H2O; L-tyrosine + O2 + AH2 -> L-dopa + H2O + A
Inhibitors (-): arbutin; epigallocatechin gallate (exhibits a greater anti-tyrosinase activity than arbutin); kojic acid; extracts and constituents of Sideroxylon inerme L. stem bark, used in South Africa for skin lightening. Three different extracts (acetone, methanol and dichloromethane) of Sideroxylon inerme L. are evaluated for their inhibitory effect in vitro on the monophenolase and diphenolase activated forms of tyrosinase, using a colorimetric procedure; procyanidin B1
IC50: methanolic and acetonic extracts of the stem bark of Sideroxylon inerme show significant inhibition of monophenolase activity (IC50 values of 63 microg/ml and 82 microg/ml). The methanolic extract also exhibits 37% reduction of melanin content at 6.2 microg/ml in melanocytes without being significantly toxic to the cells; 0.008 mM for kojic acid; 0.0655 mM for epigallocatechin gallate; 0.346 mM for procyanidin B1; 548 mM for arbutin
Source tissue: commercial preparation
Application: drug development (the bark extract of Sideroxylon inerme, epigallocatechin gallate and procyanidin B1 warrant further investigation in clinical studies to be considered as skin-depigmenting agents)
Names used: tyrosinase

Chao, A. Preparation of porous chitosan/GPTMS hybrid membrane and its application in affinity sorption for tyrosinase purification with Agaricus bisporus (2008), J. Membr. Sci., 311, 306-318.
Organisms: Agaricus bisporus
Protein: high enzyme content
Substrates and products: L-3,4-dihydroxyphenylalanine + 1/2 O2 -> L-dopaquinone + H2O (individually grafted onto a novel CSG1.0 membrane as a ligand); L-tyrosine + O2 + AH2 -> L-3,4-dihydroxyphenylalanine + H2O + A (individually grafted onto a novel CSG1.0 membrane as a ligand)
Inhibitors (-): glutamic acid (individually grafted onto a novel CSG1.0 membrane as a ligand for enzyme purification); histidine (individually grafted onto a novel CSG1.0 membrane as a ligand for enzyme purification); p-Aminobenzoic acid (individually grafted onto a novel CSG1.0 membrane as a ligand. This study indicates the p-aminobenzoic acid (ABA) grafted chitosan membrane (CSG-ABA) exhibits the best sorption capacity on tyrosinase)
Ki: 0.052 mM for p-Aminobenzoic acid; 0.079 mM for glutamic acid; 0.148 mM for histidine
pH optimum: 4
Application: biotechnology (prepared CSG1.0 possesses macropores which permit fluid to pass through, and micropores in the skeleton of macropores which increase the specific surface area for ligands to immobilize on. These hybrid membranes could be used to immobilize ligands for affinity sorption. Advanced application of the hybrid membranes can be developed for application in tissue engineering, enzyme immobilization, catalysts support, fuel cells, etc.)
Names used: tyrosinase

Orenes-Pinero, E.; Garcia-Carmona, F.; Sanchez-Ferrer, A. Kinetic characterization of diphenolase activity from Streptomyces antibioticus tyrosinase in the presence and absence of cyclodextrins (2007), J. Mol. Catal. B, 47, 143-148.
Organisms: Streptomyces antibioticus
Protein: gram-positive soil bacterium
Substrates and products: dopamine + 1/2 O2 -> dopamine quinone + H2O (hydrophilic substrate); tert-butylcatechol + 1/2 O2 -> 4-(tert-butyl)benzo-1,2-quinone + H2O (hydrophobic substrate)
Inhibitors (-): ascorbic acid (reducing agent); Cinnamic acid (substrate analogue); Hexestrol (best inhibitors are tropolone, hinokitiol and hexestrol); hinokitiol (best inhibitors are tropolone, hinokitiol and hexestrol); L-cysteine (reducing agent); L-mimosine (substrate analogue); Metabisulfite (reducing agent); natural occurring compounds like cyclodextrins (two different types of cyclodextrins (OH-beta-CDs and gamma-CDs) tested on enzymatic diphenolic oxidation), which are used in food technology and in pharmacology, can release the inhibitory effect of the inhibitors; tropolone (substrate analogue, best inhibitors are tropolone, hinokitiol and hexestrol)
Ki: 0.0042 mM for tropolone (competitive inhibition); 0.049 mM for Hexestrol; 0.5 mM for hinokitiol
KM: 1.2 mM for tert-butylcathechol; 8.4 mM for dopamine
pH optimum: 6.5
Purification: purification by PEG-8000/phosphate phase partitioning and ammonium sulfate fractionation using tert-butylcathechol (TBC) and dopamine
Application: food industry (the presence of this enzyme has a large impact in the food industry because it is the main enzyme involved in the undesirable browning of fruits and vegetables during processing and storage)
Names used: diphenolase; monophenol, dihydroxy-L-phenylalanine:oxygen oxidoreductase; tyrosinase

Takara, K.; Iwasaki, H.; Ujihara, K.; Wada, K. Human tyrosinase inhibitor in rum distillate wastewater (2008), J. Oleo Sci., 57, 191-196.
Organisms: Homo sapiens
Substrates and products: L-3,4-dihydroxyphenylalanine + 1/2 O2 -> L-dopaquinone + H2O
Inhibitors (-): (S)-imperanene (inhibitor in rum distillate wastewater significantly inhibits tyrosinase isolated from HMV-II cells, competitive inhibition. The inhibitory activities in descending order are (S)-imperanene 4-O-beta-D-glucopyranosyl imperanene, 4-O-beta-D-glucopyranosyl-3-methoxy imperanene); 4-O-beta-D-glucopyranosyl imperanene (inhibitor in rum distillate wastewater significantly inhibits tyrosinase isolated from HMV-II cells. The inhibitory activities in descending order are (S)-imperanene, 4-O-beta-D-glucopyranosyl imperanene, 4-O-beta-D-glucopyranosyl-3-methoxy imperanene); 4-O-beta-D-glucopyranosyl-3-methoxy imperanene (inhibitor in rum distillate wastewater significantly inhibits tyrosinase isolated from HMV-II cells. The inhibitory activities in descending order are (S)-imperanene, 4-O-beta-D-glucopyranosyl imperanene, 4-O-beta-D-glucopyranosyl-3-methoxy imperanene); arbutin (common tyrosinase inhibitor)
IC50: 1.43 mM for arbutin; 1.85 mM for (S)-imperanene (nearly as effective as arbutin)
Source tissue: HMV-II cell
Names used: tyrosinase

Kim, D.S.; Lee, S.; Lee, H.K.; Park, S.H.; Ryoo, I.J.; Yoo, I.D.; Kwon, S.B.; Baek, K.J.; Na, J.I.; Park, K.C. The hypopigmentary action of KI-063 (a new tyrosinase inhibitor) combined with terrein (2008), J. Pharm. Pharmacol., 60, 343-348.
Organisms: Agaricus bisporus, Mus musculus
Substrates and products: L-dopa + 1/2 O2 -> L-dopaquinone + H2O [Mus musculus]
Inhibitors (-): 2-butyl-5-hydroxyphenyl 3-(3,4-dihydroxyphenyl)propanoate (KI-063, a new tyrosinase inhibitor, strong concentration-dependent inhibitory effect on tyrosinase activity) [Agaricus bisporus]; 2-butyl-5-hydroxyphenyl 3-(3,4-dihydroxyphenyl)propanoate (KI-063) [Mus musculus]; terrein (examine the effects of a combination of 2-butyl-5-hydroxyphenyl 3-(3,4-dihydroxyphenyl)propanoate with terrein, an agent that down-regulates microphthalmia-associated transcription factor) [Agaricus bisporus]; terrein (examines the effects of a combination of 2-butyl-5-hydroxyphenyl 3-(3,4-dihydroxyphenyl)propanoate with terrein, an agent that down-regulates microphthalmia-associated transcription factor. Cells co-treated with 2-butyl-5-hydroxyphenyl 3-(3,4-dihydroxyphenyl)propanoate and terrein show much less pigmentation than cells treated with 2-butyl-5-hydroxyphenyl 3-(3,4-dihydroxyphenyl)propanoate or terrein alone) [Mus musculus]
Source tissue: commercial preparation [Agaricus bisporus]; Mel-Ab cell [Mus musculus]
Application: drug development (the suppression of tyrosinase activity by 2-butyl-5-hydroxyphenyl 3-(3,4-dihydroxyphenyl)propanoate and the inhibition of tyrosinase production by terrein appear to be an optimal combination for skin whitening) [Mus musculus, Agaricus bisporus]
Names used: tyrosinase [Mus musculus, Agaricus bisporus]

Zheng, Z.P.; Cheng, K.W.; To, J.T.; Li, H.; Wang, M. Isolation of tyrosinase inhibitors from Artocarpus heterophyllus and use of its extract as antibrowning agent (2008), Mol. Nutr. Food Res., 52, 1530-1538.
Organisms: Agaricus bisporus
Substrates and products: L-tyrosine + O2 + AH2 -> L-dopa + H2O + A
Inhibitors (-): 7-(2,4-dihydroxyphenyl)-4-hydroxy-2-(2-hydroxypropan-2-yl)-2,3-dihydrofuro(3,2-g)chromen-5-one (artocarpfuranol, isolated from the wood of Artocarpus heterophyllus, strong mushroom tyrosinase inhibitory activity); artocarpanone (isolated from the wood of Artocarpus heterophyllus, strong mushroom tyrosinase inhibitory activity); artocarpesin (isolated from the wood of Artocarpus heterophyllus, strong mushroom tyrosinase inhibitory activity); artocarpetin (isolated from the wood of Artocarpus heterophyllus); artocarpin (isolated from the wood of Artocarpus heterophyllus); brosimone I (isolated from the wood of Artocarpus heterophyllus); carpachromene (isolated from the wood of Artocarpus heterophyllus); cudraflavone B (isolated from the wood of Artocarpus heterophyllus); cyanomaclurin (isolated from the wood of Artocarpus heterophyllus); cycloartocarpesin (isolated from the wood of Artocarpus heterophyllus); cycloartocarpin (isolated from the wood of Artocarpus heterophyllus); dihydromorin (isolated from the wood of Artocarpus heterophyllus, strong mushroom tyrosinase inhibitory activity); isoartocarpesin (isolated from the wood of Artocarpus heterophyllus, strong mushroom tyrosinase inhibitory activity); kojic acid (well-known tyrosinase inhibitor); antibrowning effects of Artocarpus heterophyllus extracts on fresh-cut apple slices tested; norartocarpetin (isolated from the wood of Artocarpus heterophyllus, strong mushroom tyrosinase inhibitory activity); steppogenin (isolated from the wood of Artocarpus heterophyllus, strong mushroom tyrosinase inhibitory activity)
IC50: IC50-values above 1 mM for artocarpin, cycloartocarpin, and cycloartocarpesin; 0.0005254 mM for artocarpesin; 0.0005733 mM for steppogenin; 0.0006628 mM for isoartocarpesin; 0.001545 mM for artocarpanone; 0.01035 mM for dihydromorin; 0.04793 mM for artocarpfuranol; 0.06028 mM for brosimone I; 0.06873 mM for cyanomaclurin; 0.0716 mM for kojic acid; 0.09438 mM for carpachromene; 0.1666 mM for cudraflavone B; 0.2009 mM for artocarpetin; 0.4647 mM for norartocarpetin
Specific activity: 3900 µmol/min/mg (mushroom tyrosinase solution (200 U/ml) added in the mushroom tyrosinase inhibition assay)
Source tissue: commercial preparation
pH optimum: 6.8 (mushroom tyrosinase inhibition assay at)
Application: food industry (inhibitors have good potential as antibrowning agents to be applied in real food systems)
Names used: polyphenol oxidase; tyrosinase

Gao, H.; Nishida, J.; Saito, S.; Kawabata, J. Inhibitory effects of 5,6,7-trihydroxyflavones on tyrosinase (2007), Molecules, 12, 86-97.
Organisms: Agaricus bisporus
Substrates and products: L-dopa + 1/2 O2 -> L-dopaquinone + H2O
Metals and ions: copper
Inhibitors (-): 6-hydroxyapigenin (5,6,7-trihydroxyflavone, high inhibitory effects on tyrosinase. Acts as a cofactor to monophenolase); 6-hydroxygalangin (5,6,7-trihydroxyflavone, high inhibitory effects on tyrosinase. Acts as a cofactor to monophenolase); 6-hydroxykaempferol (5,6,7-trihydroxyflavone, high inhibitory effects on tyrosinase. Acts as a cofactor to monophenolase. competitive inhibitor); baicalein (5,6,7-trihydroxyflavone, high inhibitory effects on tyrosinase. Acts as a cofactor to monophenolase); kaempferol
Ki: 0.148 mM for 6-hydroxykaempferol (a competitive inhibitor of tyrosinase, L-DOPA as a substrate)
IC50: 0.124 mM for 6-hydroxykaempferol; 0.182 mM for 6-hydroxygalangin; 0.193 mM for 6-hydroxyapigenin; 0.262 mM for kaempferol; 0.273 mM for baicalein
Specific activity: 3320 µmol/min/mg
Source tissue: commercial preparation
Names used: tyrosinase

Chien, C.C.; Tsai, M.L.; Chen, C.C.; Chang, S.J.; Tseng, C.H. Effects on tyrosinase activity by the extracts of Ganoderma lucidum and related mushrooms (2008), Mycopathologia, 166, 117-120.
Organisms: Agaricus bisporus
Substrates and products: L-tyrosine + O2 + AH2 -> L-dopa + H2O + A
Inhibitors (-): Antrodia camphorata extract (basidiomycete, only other effect on tyrosinase activity is prepared from Antrodia camphorata using 75% ethanol extraction); Ganoderma lucidum extract (basidiomycete, also known as Lingzhi in the herbal medicine community, exhibits significant inhibition of tyrosinase activity. No difference in inhibitory effects on tyrosinase activity is observed by Ganoderma lucidum extracts obtained by the three different extraction methods (75%, 50% ethanol, and distilled water extraction)); extracts of Antrodia camphorata prepared by 50% extraction and distilled water, and all extracts prepared from Agaricus brasiliensis and Cordyceps militaris show less than 25% inhibition in the reaction mixtures contained 1 mg/ml extracts. No significant inhibitory effect on tyrosinase activity is observed when 0.1 mg/ml extracts are used in the reaction mixture
IC50: Ganoderma lucidum exhibits significant inhibition of tyrosinase activity, IC50 value 0.32 mg/ml
Specific activity: 350 Units/ml tyrosinase activity in extracts from Ganoderma lucidum, in extracts from Antrodia camphorata IC50 is about 1 mg/ml
Source tissue: commercial preparation
Application: drug development (the finding that mushroom extracts contain tyrosinase activity inhibition will contribute to better understanding of how their healing properties in various Chinese traditional herbal on skin care products. Tyrosinase inhibitors are effective components of skin-lightening compounds and cosmetics)
Names used: tyrosinase

Setty, S.R.; Tenza, D.; Sviderskaya, E.V.; Bennett, D.C.; Raposo, G.; Marks, M.S. Cell-specific ATP7A transport sustains copper-dependent tyrosinase activity in melanosomes (2008), Nature, 454, 1142-1146.
Organisms: Mus musculus
Protein: melanocyte cell lines
Substrates and products: dopa + 1/2 O2 -> dopaquinone + H2O
Metals and ions: copper (copper transporter ATP7A localizes to melanosomes in wildtype melanocytes. Copper restores in vitro tyrosinase activity in melanosomes of BLOC-1-deficient melanocytes, immunofluorescence microscopy)
Localisation: melanosome; melanosome (to catalyse melanin synthesis, tyrosinase is subsequently reloaded with copper within specialized organelles called melanosomes, immunofluorescence microscopy); tryrosinase is present but inactive in BLOC-1-deficient melanocytes
Source tissue: melanocyte
Names used: tyrosinase